Target: EARS2
Organism: Homo sapiens
Identifier: Q5JPH6
Protein name: Nondiscriminating glutamyl-tRNA synthetase EARS2, mitochondrial

Regulation collected from pathway and interaction resources:
1. E2F4 (Transcription factor E2F4) regulates transcription of EARS2 [HTRIdb; PMID 17531812]
2. QRICH1 (Transcriptional regulator QRICH1) induces transcription of EARS2 [SIGNOR; PMID 33384352]
3. STAT1 (Signal transducer and activator of transcription 1-alpha/beta) induces transcription of EARS2 [ARACNe-GTEx, DoRothEA-A, ORegAnno, DoRothEA confidence A; PMID 22951020]
4. STAT6 (Signal transducer and activator of transcription 6) regulates transcription of EARS2 [PAZAR; PMID 21828071]

Intercellular roles and location: intracellular